An enzyme

## Reaction
* ATP + (R)-5-phosphomevalonate = ADP + (R)-5-diphosphomevalonate

## Reactions in KEGG
* ATP + (R)-5-Phosphomevalonate <=> ADP + (R)-5-Diphosphomevalonate (R03245)

## Substrates
* ATP; (R)-5-phosphomevalonate

## Products
* ADP; (R)-5-diphosphomevalonate

## Pathways
* Terpenoid backbone biosynthesis (map00900)
* Metabolic pathways (map01100)
* Biosynthesis of secondary metabolites (map01110)

The enzyme described above: phosphomevalonate kinase
EC 2.7.4.2
Class: Transferases > Transferring phosphorus-containing groups > Phosphotransferases with a phosphate group as acceptor
Systematic name: ATP:(R)-5-phosphomevalonate phosphotransferase
Also called: ATP:5-phosphomevalonate phosphotransferase; 5-phosphomevalonate kinase; mevalonate phosphate kinase; mevalonate-5-phosphate kinase; mevalonic acid phosphate kinase

## Orthologs
* phosphomevalonate kinase (mvaK2, K00938): budding yeast ERG8; Arabidopsis AT1G31910
* phosphomevalonate kinase (PMVK, K13273): human PMVK

## History
* EC 2.7.4.2 created 1961

## References
* BLOCH K et al. Mevalonic acid pyrophosphate and isopentenylpyrophosphate. J Biol Chem 234:2595-604 (1959) PMID:13801508
* HENNING U et al. Biosynthesis of terpenes. V. Formation of 5-pyrophosphomevalonic acid by phosphomevalonic kinase. Arch Biochem Biophys 83:259-67 (1959) PMID:13662013
* LEVY HR and POPJAK G. Studies on the biosynthesis of cholesterol. 10. Mevalonic kinase from liver. Biochem J 75:417-28 (1960) PMID:14416398
